2-oxooctanoate (cpd31832) in ModelSEED biochemistry

formula C8H13O3, charge -1, mass 157.189; SMILES CCCCCCC(=O)C(=O)[O-]; InChIKey GPPUPQFYDYLTIY-UHFFFAOYSA-M

Synonyms: 2-keto-n-caprylate; 2-oxo-octanoate; 2-oxocaprylate; 2-oxooctanoic acid; alpha-ketooctanoate

MetaCyc CPD-17975; ChEBI 176689

Formed in:
- L-2-amino-8-hydroxyoctanoate => 2-oxooctanoate (rxn46717)
- O2 + 2-hydroxyoctanoate => H2O2 + 2-oxooctanoate (rxn56430)
Consumed in:
- 2-oxooctanoate => Acetyl-CoA + 3 Malonyl-CoA (rxn48029)